flucythrinate
Mus musculus, Comparative Toxicogenomics Database, MeSH C027975

Interactions in context:
- flucythrinate binds to and results in increased activity of NR1I2 protein (PMID 21115097)
